Catalytic Mechanism of Key Enzymes Involved in the Synthesis of Ergothioneine in Lentinula edodes
The Catalytic Mechanism of Key Enzymes Involved in the Synthesis of Ergothioneine in Lentinula edodes. Zheng Li, et al. Molecules. 2024 Dec;29(24). PMC11677154, F1

(A): Synthesis path of lenthionine [3]; (B): EGT synthesis pathways of fungi and bacteria [14]

Automatic matches of the figure's words to Homo sapiens gene names (unchecked): ACSM3, CBS, NOS1, NOS2, NOS3, CTH, VSIG2, CSE1L, ATP8A2, WDTC1
